pentose phosphate pathway (non-oxidative branch)

Organism: Homo sapiens
Source: HumanCyc (Pathway Commons 12) NONOXIPENT-PWY

Steps in order:

Step 1: D-ribulose 5-phosphate → D-xylulose 5-phosphate
Reaction: D-ribulose 5-phosphate → D-xylulose 5-phosphate
Takes place in: cytosol
Enzyme or catalyst: Ribulose-phosphate 3-epimerase (RPE) (EC 5.1.3.1)
Next: step 3

Step 2: D-ribulose 5-phosphate → D-ribose 5-phosphate
Reaction: D-ribulose 5-phosphate → D-ribose 5-phosphate
Takes place in: cytosol
Enzyme or catalyst: Ribose-5-phosphate isomerase (RPIA) [intracellular] (EC 5.3.1.6)
Next: step 3

Step 3: D-ribose 5-phosphate + D-xylulose 5-phosphate → D-sedoheptulose 7-phosphate + D-glyceraldehyde 3-phosphate
Reaction: D-ribose 5-phosphate + D-xylulose 5-phosphate → D-sedoheptulose 7-phosphate + D-glyceraldehyde 3-phosphate
Takes place in: cytosol
Enzyme or catalyst: TK 2 (TKTL1) | TK (TKT) | TK (TKTL2) (EC 2.2.1.1)
Next: step 4

Step 4: D-glyceraldehyde 3-phosphate + D-sedoheptulose 7-phosphate → D-fructose 6-phosphate + D-erythrose 4-phosphate
Reaction: D-sedoheptulose 7-phosphate + D-glyceraldehyde 3-phosphate → D-fructose 6-phosphate + D-erythrose 4-phosphate
Takes place in: cytosol
Enzyme or catalyst: Transaldolase (TALDO1) [cytoplasm] (EC 2.2.1.2)
Next: step 5

Step 5: D-erythrose 4-phosphate + D-xylulose 5-phosphate → D-fructose 6-phosphate + D-glyceraldehyde 3-phosphate
Reaction: D-erythrose 4-phosphate + D-xylulose 5-phosphate → D-glyceraldehyde 3-phosphate + D-fructose 6-phosphate
Takes place in: cytosol
Enzyme or catalyst: TK (TKT) | TK (TKTL2) | TK 2 (TKTL1) (EC 2.2.1.1)

Members (6): RPE, RPIA, TALDO1, TKT, TKTL1, TKTL2